BioModels BIOMD0000000331: Larsen2004_CalciumSpiking_EnzymeBinding

Organism: Rattus norvegicus
Publication: PMID 14871603
Annotated as: GO:0019722, GO:0019899

This a model from the article:
On the encoding and decoding of calcium signals in hepatocytes
Ann Zahle Larsen, Lars Folke Olsen and Ursula Kummera Biophysical ChemistryVolume 107, Issue 1, 1 January 2004, Pages 83-99 14871603,
Abstract:
Many different agonists use calcium as a second messenger. Despite intensive research in intracellular calcium signalling it is an unsolved riddle how the different types of information represented by the different agonists, is encoded using the universal carrier calcium. It is also still not clear how the information encoded is decoded again into the intracellular specific information at the site of enzymes and genes. After the discovery of calcium oscillations, one likely mechanism is that information is encoded in the frequency, amplitude and waveform of the oscillations. This hypothesis has received some experimental support. However, the mechanism of decoding of oscillatory signals is still not known. Here, we study a mechanistic model of calcium oscillations, which is able to reproduce both spiking and bursting calcium oscillations. We use the model to study the decoding of calcium signals on the basis of co-operativity of calcium binding to various proteins. We show that this co-operativity offers a simple way to decode different calcium dynamics into different enzyme activities.
Note:
This model corresponds to the improved model eqn 1-7, as described by Larsen et al., 2004 implemented to investigate how the cell can decode different oscillations. This is done by introducing 2 more variables Enzyme and Product in addition to the 5 variables G-alpha, PLC, Ca_cyt, Ca_ER and Ca_mit receptor-operated model described in the first part of the paper. The receptor-operated model is itself a modified version of the model described in Kummer 2000 (PMID:10968983)

Compartments: cytoplasm (size 1) GO:0005737; ER (size 1) GO:0005783; mitochondria (size 1) GO:0005739

Species
- G-alpha [cytoplasm]: symbol G_alpha; initial 0.01; UniProt Q9JID2 Gna11
- PLC [cytoplasm]: initial 0.01; UniProt P10687 Plcb1
- Calcium-Cyt [cytoplasm]: symbol Ca_cyt; initial 0.01; GO:0005737
- Calcium-ER [ER]: symbol Ca_ER; initial 10; GO:0005783
- Calcium-mit [mitochondria]: symbol Ca_mit; initial 0.001; GO:0005739
- Enzyme [cytoplasm]: symbol Enz; initial 0
- EnzCatlysedProduct [cytoplasm]: symbol Product; initial 0

Rules and equations
- d(G_alpha)/dt = k1 + k2 * G_alpha - k3 * G_alpha * PLC / (G_alpha + K4) - k5 * G_alpha * Ca_cyt / (G_alpha + K6)
- d(PLC)/dt = k7 * G_alpha - k8 * PLC / (PLC + K9)
- d(Ca_cyt)/dt = (Ca_ER - Ca_cyt) * k10 * Ca_cyt * PLC^4 / (PLC^4 + K11^4) + k12 * PLC + k13 * G_alpha - k14 * Ca_cyt / (Ca_cyt + K15) - k16 * Ca_cyt / (Ca_cyt + K17) - k18 * Ca_cyt^8 / (K19^8 + Ca_cyt^8) + (Ca_mit - Ca_cyt) * k20 * Ca_cyt / (Ca_cyt + K21)
- d(Ca_ER)/dt = (-(Ca_ER - Ca_cyt)) * k10 * Ca_cyt * PLC^4 / (PLC^4 + K11^4) + k16 * Ca_cyt / (Ca_cyt + K17)
- d(Ca_mit)/dt = k18 * Ca_cyt^8 / (K19^8 + Ca_cyt^8) - (Ca_mit - Ca_cyt) * k20 * Ca_cyt / (Ca_cyt + K21)
- d(Enz)/dt = k_act * Ca_cyt^p / (KM^p + Ca_cyt^p) - k_inact * Enz
- d(Product)/dt = k_enz * Enz - k_rem * Product

Parameters
k1 = 0.01; k2 = 1.65; k3 = 0.64; K4 = 0.09; k5 = 4.88; K6 = 1.18; k7 = 2.08; k8 = 32.24; K9 = 29.09; k10 = 0.7; K11 = 3; k12 = 2.8
k13 = 13.4; k14 = 153; K15 = 0.16; k16 = 7; K17 = 0.05; k18 = 79; K19 = 3.5; k20 = 0.81; K21 = 4.5; k_act = 5; KM = 0.62; k_inact = 0.4
p = 4; k_enz = 3; k_rem = 3